EC 3.1.2.6, hydroxyacylglutathione hydrolase (SABIO-RK enzyme)
Other names: S-(2-hydroxyacyl)glutathione hydrolase; glyoxalase II; S-2-hydroxylacylglutathione hydrolase; hydroxyacylglutathione hydrolase; acetoacetylglutathione hydrolase
Class: Hydrolases > Acting on ester bonds > Thiolester hydrolases

Reactions measured:
- H2O + S-(2-Hydroxyacyl)glutathione <-> Reduced glutathione + 2-Hydroxycarboxylate
- H2O + (R)-S-Lactoylglutathione <-> Reduced glutathione + D-Lactate
- H2O + S-Succinylglutathione <-> Succinate + Reduced glutathione
- H2O + S-Formylglutathione <-> Formate + Reduced glutathione
- H2O + S-Lactoylglutathione <-> Reduced glutathione + Lactate
- H2O + (R)-S-Mandeloylglutathione <-> Reduced glutathione + (R)-Mandelate
- H2O + (S)-S-Glyceroylglutathione <-> Reduced glutathione + L-Glycerate
- H2O + S-Acetoacetylglutathione <-> Reduced glutathione + Acetoacetate
- H2O + S-Glycolylglutathione <-> Reduced glutathione + Glycolylate
- H2O + S-Acetylglutathione <-> Acetate + Reduced glutathione
- H2O + Lactoylglutathione <-> Reduced glutathione + D-Lactate
- H2O + Bis-(lactoyl)trypanothione <-> 2 D-Lactate + Reduced trypanothione
- H2O + (R)-S-Lactoyltrypanothione <-> D-Lactate + Reduced trypanothione
- H2O + Mono-(lactoyl)trypanothione <-> D-Lactate + Reduced trypanothione
- H2O + S-(beta-Ethoxy-alpha-D-hydroxybutyryl)glutathione <-> Reduced glutathione + beta-Ethoxy-alpha-D-hydroxybutyrate
- H2O + S-Propionylglutathione <-> Reduced glutathione + Propanoate